acyl-CoA hydrolysis

Organism: Homo sapiens
Source: HumanCyc (Pathway Commons 12) PWY-5148

Steps:

1. a 2,3,4-saturated fatty acyl CoA + H2O → a 2,3,4-saturated fatty acid + coenzyme A + H+
Equation: H2O + a 2,3,4-saturated fatty acyl CoA -> a 2,3,4-saturated fatty acid + coenzyme A + H+
Compartment: cytosol
Catalyst: hTE (ACOT8) [peroxisome] | Acyl-coenzyme A thioesterase 9, mitochondrial (ACOT9) [mitochondrion] | CTE-II (ACOT7) [cytoplasm] (EC 3.1.2.2)
Where:
  a 2,3,4-saturated fatty acyl CoA = 2,3,4-saturated fatty acyl CoA(4-)
  a 2,3,4-saturated fatty acid = 2,3,4-saturated fatty acid(1-)

Genes (3): ACOT7, ACOT8, ACOT9